L-lysine biosynthesis via DAP pathway in Mycobacteroides abscessus (strain ATCC 19977 / DSM 44196 / CCUG 20993 / CIP 104536 / JCM 13569 / NCTC 13031 / TMC 1543 / L948) (Mycobacterium abscessus)

Class: Amino-acid biosynthesis

Sub-pathway: DL-2,6-diaminopimelate from LL-2,6-diaminopimelate
Step 1 of 1: Diaminopimelate epimerase, gene dapF (MAB_3043c), UniProt B1MD00, EC 5.1.1.7
  (2S,6S)-2,6-diaminopimelate = meso-2,6-diaminopimelate [RHEA:15393]
  Location: Cytoplasm
  Function: Catalyzes the stereoinversion of LL-2,6-diaminopimelate (L,L-DAP) to meso-diaminopimelate (meso-DAP), a precursor of L-lysine and an essential component of the bacterial peptidoglycan.
  Evidence for the pathway: by sequence model
